# Rex - Chloroflexia

Organism: Chloroflexia
Source: RegPrecise 3
Regulator type: Transcription factor
Regulation mode: repressor
Genomes: Herpetosiphon aurantiacus ATCC 23779 (15 genes); Chloroflexus aggregans DSM 9485 (30 genes); Roseiflexus sp. RS-1 (23 genes); Roseiflexus castenholzii DSM 13941 (28 genes); Chloroflexus sp. Y-400-fl (29 genes)
Most common sites: TTGTGATATACTTCTCAT, TTGTGCTACACTTCACAT, TTGTGAAAGTGTTCTCAA, TAGTGCTACACTTCACAT, TCGTGCAACTTTTCACGT, TTGTGAAGTTTGACACAA

Regulated gene orthologs, most conserved first:
- hepT (Heptaprenyl diphosphate synthase component II (EC 2.5.1.30)): 5 of 5 genomes (Haur_2345, Cagg_0899, RoseRS_1698, Rcas_2323, Chy400_4040)
- rex (Redox-sensitive transcriptional regulator Rex): 5 of 5 genomes (Haur_4427, Cagg_0157, RoseRS_4103, Rcas_1392, Chy400_3940)
- nuoA (NADH ubiquinone oxidoreductase chain A (EC 1.6.5.3)): 4 of 5 genomes (Haur_4980, Cagg_1631, Rcas_2088, Chy400_2142)
- nuoB (NADH-ubiquinone oxidoreductase chain B (EC 1.6.5.3)): 4 of 5 genomes (Haur_4981, Cagg_1630, Rcas_2089, Chy400_2141)
- nuoC (NADH-ubiquinone oxidoreductase chain C (EC 1.6.5.3)): 4 of 5 genomes (Haur_4982, Cagg_1629, Rcas_2090, Chy400_2140)
- nuoD (NADH-ubiquinone oxidoreductase chain D (EC 1.6.5.3)): 4 of 5 genomes (Haur_4983, Cagg_1628, Rcas_2091, Chy400_2139)
- nuoI (NADH-ubiquinone oxidoreductase chain I (EC 1.6.5.3)): 4 of 5 genomes (Haur_4984, Cagg_1627, Rcas_2092, Chy400_2138)
- nuoH (NADH-ubiquinone oxidoreductase chain H (EC 1.6.5.3)): 4 of 5 genomes (Haur_4985, Cagg_1626, Rcas_2093, Chy400_2137)
- nuoJ (NADH-ubiquinone oxidoreductase chain J (EC 1.6.5.3)): 4 of 5 genomes (Haur_4986, Cagg_1625, Rcas_2094, Chy400_2136)
- nuoK (NADH-ubiquinone oxidoreductase chain K (EC 1.6.5.3)): 4 of 5 genomes (Haur_4987, Cagg_1624, Rcas_2095, Chy400_2135)
- fpr (Ferredoxin--NADP(+) reductase (EC 1.18.1.2)): 4 of 5 genomes (Cagg_2469, RoseRS_0005, Rcas_4255, Chy400_1671)
- atpB (ATP synthase A chain (EC 3.6.3.14)): 4 of 5 genomes (Cagg_0991, RoseRS_0518, Rcas_1271, Chy400_3293)
- atpE (ATP synthase C chain (EC 3.6.3.14)): 4 of 5 genomes (Cagg_0990, RoseRS_0517, Rcas_1270, Chy400_3292)
- atpF (ATP synthase B chain (EC 3.6.3.14)): 4 of 5 genomes (Cagg_0989, RoseRS_0516, Rcas_1269, Chy400_3291)
- atpH (ATP synthase delta chain (EC 3.6.3.14)): 4 of 5 genomes (Cagg_0988, RoseRS_0515, Rcas_1268, Chy400_3290)
- atpA (ATP synthase alpha chain (EC 3.6.3.14)): 4 of 5 genomes (Cagg_0987, RoseRS_0514, Rcas_1267, Chy400_3289)
- atpG (ATP synthase gamma chain (EC 3.6.3.14)): 4 of 5 genomes (Cagg_0986, RoseRS_0513, Rcas_1266, Chy400_3288)
- atpD (ATP synthase beta chain (EC 3.6.3.14)): 4 of 5 genomes (Cagg_0985, RoseRS_0512, Rcas_1265, Chy400_3287)
- atpC (ATP synthase epsilon chain (EC 3.6.3.14)): 4 of 5 genomes (Cagg_0984, RoseRS_0511, Rcas_1264, Chy400_3286)
- Cagg_1949 (GCN5-related N-acetyltransferase): 4 of 5 genomes (Cagg_1949, RoseRS_2002, Rcas_3936, Chy400_1583)
- nuoL (NADH-ubiquinone oxidoreductase chain L (EC 1.6.5.3)): 3 of 5 genomes (Haur_4988, Cagg_1623, Chy400_2134)
- nuoM1 (NADH-ubiquinone oxidoreductase chain M (EC 1.6.5.3)): 3 of 5 genomes (Haur_4989, Cagg_1622, Chy400_2133)
- nuoM2 (NADH-ubiquinone oxidoreductase chain M (EC 1.6.5.3)): 3 of 5 genomes (Haur_4990, Cagg_1621, Chy400_2132)
- pckA (Phosphoenolpyruvate carboxykinase [GTP] (EC 4.1.1.32)): 3 of 5 genomes (Haur_0429, RoseRS_2496, Rcas_2846)
- Cagg_2669 (Cytochrome c family protein): 3 of 5 genomes (Cagg_2669, RoseRS_0596, Rcas_3898)
- Cagg_2670 (hypothetical protein): 3 of 5 genomes (Cagg_2670, RoseRS_0597, Rcas_3899)
- ctaB (Heme O synthase, protoheme IX farnesyltransferase (EC 2.5.1.-)): 3 of 5 genomes (RoseRS_0224, Rcas_4304, Chy400_0033)
- nuoN (NADH-ubiquinone oxidoreductase chain N (EC 1.6.5.3)): 2 of 5 genomes (Haur_4991, Chy400_2131)
- nuoM3 (NADH-ubiquinone oxidoreductase chain M (EC 1.6.5.3)): 2 of 5 genomes (Cagg_0775, Chy400_3880)
- ndh (NADH dehydrogenase (EC 1.6.99.3)): 2 of 5 genomes (Cagg_0500, Chy400_3620)
- acs (Acetyl-coenzyme A synthetase (EC 6.2.1.1)): 2 of 5 genomes (Cagg_3394, Chy400_0662)
- cyoA (Cytochrome c oxidase polypeptide II (EC 1.9.3.1)): 2 of 5 genomes (RoseRS_2263, Rcas_3558)
- cyoB (Cytochrome c oxidase polypeptide I (EC 1.9.3.1)): 2 of 5 genomes (RoseRS_2264, Rcas_3557)
- bchY (Chlorophyllide reductase subunit BchY (EC 1.18.-.-)): 2 of 5 genomes (RoseRS_3257, Rcas_3744)
- bchZ (Chlorophyllide reductase subunit BchZ (EC 1.18.-.-)): 2 of 5 genomes (RoseRS_3256, Rcas_3743)
- cyoC (Cytochrome c oxidase polypeptide III (EC 1.9.3.1)): 1 of 5 genomes (RoseRS_2265)
- cyoD (caa(3)-type oxidase, subunit IV): 1 of 5 genomes (RoseRS_2266)
- cyoE (CtaG protein): 1 of 5 genomes (RoseRS_2267)

Biological process: Energy metabolism
Effector: NADH
Regulator family: Rex
